Koduru2022 - Lactobacillus salivarius ATCC 11741 (BioModels MODEL2210190008): Biomass synthesis
Organism: Ligilactobacillus salivarius DSM 20555 = ATCC 11741
3 reactions.

1. DNA synthesis,  LPL specific (DNAS)
   1.37 ATP + 0.28 dATP + 0.22 dCTP + 0.22 dGTP + 0.28 dTTP + 1.37 H2O => DNA + 1.37 ADP + 1.37 H+ + 1.37 Phosphate + Diphosphate  (cytoplasm)

2. protein synthesis_LSA belonging to biomass version 6.0 (PROTS)
   0.097188 L-Alanyl-tRNA(Ala) + 0.040061 L-Arginyl-tRNA(Arg) + 0.043061 L-Asparaginyl-tRNA(Asn) + 0.073723 L-Aspartyl-tRNA(Asp) + 0.306 ATP + 0.003966 L-Cysteinyl-tRNA(Cys) + 0.036055 L-Glutaminyl-tRNA(Gln) + 0.073377 L-Glutamyl-tRNA(Glu) + 0.080701 Glycyl-tRNA(Gly) + 2 GTP + 2.306 H2O + 0.020965 L-Histidyl-tRNA(His) + 0.060403 L-Isoleucyl-tRNA(Ile) + 0.077522 L-Leucyl-tRNA(Leu) + 0.069067 L-Lysine-tRNA (Lys) + 0.027099 L-Methionyl-tRNA (Met) + 0.033002 L-Phenylalanyl-tRNA(Phe) + 0.037302 L-Prolyl-tRNA(Pro) + 0.04622 L-Seryl-tRNA(Ser) + 0.057541 L-Threonyl-tRNA(Thr) + 0.007423 L-Tryptophanyl-tRNA(Trp) + 0.030318 L-Tyrosyl-tRNA(Tyr) + 0.085002 L-Valyl-tRNA(Val) => Protein + 0.306 ADP + 2 GDP + 2.306 H+ + 2.306 Phosphate + 0.097188 tRNA(Ala) + 0.040061 tRNA(Arg) + 0.043061 tRNA(Asn) + 0.073723 tRNA(Asp) + 0.003966 tRNA(Cys) + 0.109432 tRNA (Glu) + 0.080701 tRNA(Gly) + 0.020965 tRNA(His) + 0.060403 tRNA(Ile) + 0.077522 tRNA(Leu) + 0.069067 tRNA(Lys) + 0.027099 tRNA(Met) + 0.033002 tRNA(Phe) + 0.037302 tRNA(Pro) + 0.04622 tRNA(Ser) + 0.057541 tRNA(Thr) + 0.007423 tRNA(Trp) + 0.030318 tRNA(Tyr) + 0.085002 tRNA(Val)  (cytoplasm)

3. RNA synthesis, L.plantarum specific (RNAS)
   0.66 ATP + 0.2 CTP + 0.32 GTP + 0.4 H2O + 0.22 UTP => RNA + 0.4 ADP + 0.4 H+ + 0.4 Phosphate + Diphosphate  (cytoplasm)